One subsystem of iND750, a genome-scale metabolic model of Saccharomyces cerevisiae S288C: 35 reactions and 3 genes.

reaction | equation | compartment | EC | gene rule | PMID
Acyl CoA oxidase  hexacanoyl CoA   peroxisomal | Hexacosanoyl CoA n C260CoA + O2 → Hydrogen peroxide + Trans Hexacos 2 enoyl CoA | peroxisome/glyoxysome | - | POX1 | -
3 hydroxyacyl CoA dehydratase  3 hydroxyhexacosyl CoA   peroxisomal | H2O + Trans Hexacos 2 enoyl CoA ⇌ S 3 Hydroxyhexacosyl CoA | peroxisome/glyoxysome | 4.2.1.17 | FOX2 | -
3 hydroxyacyl CoA dehydrogenase  3 oxohexacosyl CoA   peroxisomal | S 3 Hydroxyhexacosyl CoA + NAD+ ⇌ 3 Oxohexacosyl CoA + H+ + NADH | peroxisome/glyoxysome | 1.1.1.35 | FOX2 | -
Acetyl CoA acyltransferase  tetracosanoyl CoA   peroxisomal | 3 Oxohexacosyl CoA + CoA → Acetyl-CoA + Tetracosanoyl CoA n C240CoA | peroxisome/glyoxysome | - | POT1 | -
Fatty acid oxidation  tetradecansoyl CoA   peroxisomal | 3 CoA + 3 H2O + 3 NAD+ + 3 O2 + Tetracosanoyl CoA n C240CoA → 3 Acetyl-CoA + 3 Hydrogen peroxide + 3 H+ + 3 NADH + Stearoyl-CoA (n-C18:0CoA) | peroxisome/glyoxysome | - | - | -
Acyl CoA oxidase  octadecanoyl CoA   peroxisomal | O2 + Stearoyl-CoA (n-C18:0CoA) → Hydrogen peroxide + Trans-Octadec-2-enoyl-CoA | peroxisome/glyoxysome | - | POX1 | -
3 hydroxyacyl CoA dehydratase  3 hydroxyoctadecanoyl CoA   peroxisomal | (S)-3-Hydroxyoctadecanoyl-CoA ⇌ H2O + Trans-Octadec-2-enoyl-CoA | peroxisome/glyoxysome | 4.2.1.134, 4.2.1.17 | FOX2 | -
Acetyl CoA C acetyltransferase  octanoyl CoA   peroxisomal | 3-Oxodecanoyl-CoA + CoA → Acetyl-CoA + Octanoyl-CoA (n-C8:0CoA) | peroxisome/glyoxysome | 2.3.1.9, 2.3.1.16 | POT1 | -
Fatty acid oxidation  octanoyl CoA   peroxisomal | 3 CoA + 3 H2O + 3 NAD+ + 3 O2 + Octanoyl-CoA (n-C8:0CoA) → 4 Acetyl-CoA + 3 Hydrogen peroxide + 3 H+ + 3 NADH | peroxisome/glyoxysome | - | - | -
Acetyl CoA C acyltransferase  decanoyl CoA   peroxisomal | 3-Oxododecanoyl-CoA + CoA → Acetyl-CoA + Decanoyl-CoA (n-C10:0CoA) | peroxisome/glyoxysome | 2.3.1.9 | POT1 | -
Acyl CoA oxidase  decanoyl CoA   peroxisomal | Decanoyl-CoA (n-C10:0CoA) + O2 → Trans-Dec-2-enoyl-CoA + Hydrogen peroxide | peroxisome/glyoxysome | - | POX1 | -
3 hydroxyacyl CoA dehydratase  3 hydroxydecanoyl CoA   peroxisomal | (S)-3-Hydroxydecanoyl-CoA ⇌ Trans-Dec-2-enoyl-CoA + H2O | peroxisome/glyoxysome | 4.2.1.17, 4.2.1.74 | FOX2 | -
Acetyl CoA C acetyltransferase  dodecanoyl   peroxisomal | 3-Oxotetradecanoyl-CoA + CoA → Acetyl-CoA + Dodecanoyl-CoA (n-C12:0CoA) | peroxisome/glyoxysome | 2.3.1.9, 2.3.1.16 | POT1 | -
Acyl CoA oxidase  dodecanoyl CoA   peroxisomal | Dodecanoyl-CoA (n-C12:0CoA) + O2 → Trans-Dodec-2-enoyl-CoA + Hydrogen peroxide | peroxisome/glyoxysome | - | POX1 | -
3 hydroxyacyl CoA dehydratase  3 hydroxydodecanoyl CoA   peroxisomal | (S)-3-Hydroxydodecanoyl-CoA ⇌ Trans-Dodec-2-enoyl-CoA + H2O | peroxisome/glyoxysome | 4.2.1.17, 4.2.1.74 | FOX2 | -
Acetyl CoA acyltransferase  tetradecanoyl CoA   peroxisomal | 3-Oxohexadecanoyl-CoA + CoA → Acetyl-CoA + Tetradecanoyl-CoA (n-C14:0CoA) | peroxisome/glyoxysome | 2.3.1.9, 2.3.1.16, 2.3.1.155 | POT1 | -
Acyl CpA oxidase  tetradecanoyl CoA   peroxisomal | O2 + Tetradecanoyl-CoA (n-C14:0CoA) → Hydrogen peroxide + Trans-Tetradec-2-enoyl-CoA | peroxisome/glyoxysome | - | POX1 | -
3 hydroxyacyl CoA dehydratase  3 hydroxytetradecanoyl CoA   peroxisomal | (S)-3-Hydroxytetradecanoyl-CoA ⇌ H2O + Trans-Tetradec-2-enoyl-CoA | peroxisome/glyoxysome | 4.2.1.17, 4.2.1.74 | FOX2 | -
Acetyl CoA acyltransferase  hexadecanoyl CoA   peroxisomal | 3-Oxooctadecanoyl-CoA + CoA → Acetyl-CoA + Palmitoyl-CoA (n-C16:0CoA) | peroxisome/glyoxysome | - | POT1 | -
Acyl CoA oxidase  hexadecanoyl CoA   peroxisomal | O2 + Palmitoyl-CoA (n-C16:0CoA) → Hydrogen peroxide + Trans-Hexadec-2-enoyl-CoA | peroxisome/glyoxysome | - | POX1 | -
3 hydroxyacyl CoA dehydratase  3 hydroxyhexadecanoyl CoA   peroxisomal | (S)-3-Hydroxyhexadecanoyl-CoA ⇌ H2O + Trans-Hexadec-2-enoyl-CoA | peroxisome/glyoxysome | 4.2.1.17, 4.2.1.74 | FOX2 | -
Fatty acid oxidation | 6 CoA + 6 H2O + 6 NAD+ + NADPH + 6 O2 + Tetradecenoyl-CoA (n-C14:1CoA) → 7 Acetyl-CoA + 6 Hydrogen peroxide + 5 H+ + 6 NADH + NADP+ | peroxisome/glyoxysome | - | - | -
Fatty acid oxidation | 6 CoA + 6 H2O + 6 NAD+ + 5 O2 + Tetradecenoyl-CoA (n-C14:1CoA) → 7 Acetyl-CoA + 5 Hydrogen peroxide + 6 H+ + 6 NADH | peroxisome/glyoxysome | - | - | -
Fatty acid oxidation | 7 CoA + 7 H2O + Hexadecenoyl-CoA (n-C16:1CoA) + 7 NAD+ + NADPH + 7 O2 → 8 Acetyl-CoA + 7 Hydrogen peroxide + 6 H+ + 7 NADH + NADP+ | peroxisome/glyoxysome | - | - | -
Fatty acid oxidation | 7 CoA + 7 H2O + Hexadecenoyl-CoA (n-C16:1CoA) + 7 NAD+ + 6 O2 → 8 Acetyl-CoA + 6 Hydrogen peroxide + 7 H+ + 7 NADH | peroxisome/glyoxysome | - | - | -
Fatty acid oxidation | 8 CoA + 8 H2O + 8 NAD+ + NADPH + 8 O2 + Octadecenoyl-CoA (n-C18:1CoA) → 9 Acetyl-CoA + 8 Hydrogen peroxide + 7 H+ + 8 NADH + NADP+ | peroxisome/glyoxysome | - | - | -
Fatty acid oxidation | 8 CoA + 8 H2O + 8 NAD+ + 7 O2 + Octadecenoyl-CoA (n-C18:1CoA) → 9 Acetyl-CoA + 7 Hydrogen peroxide + 8 H+ + 8 NADH | peroxisome/glyoxysome | - | - | -
Fatty acid oxidation | 8 CoA + 8 H2O + 8 NAD+ + 2 NADPH + 8 O2 + Octadecynoyl CoA n C182CoA → 9 Acetyl-CoA + 8 Hydrogen peroxide + 6 H+ + 8 NADH + 2 NADP+ | peroxisome/glyoxysome | - | - | -
Fatty acid oxidation | 8 CoA + 8 H2O + 8 NAD+ + NADPH + 7 O2 + Octadecynoyl CoA n C182CoA → 9 Acetyl-CoA + 7 Hydrogen peroxide + 7 H+ + 8 NADH + NADP+ | peroxisome/glyoxysome | - | - | -
Fatty acid oxidation | 8 CoA + 8 H2O + 8 NAD+ + 6 O2 + Octadecynoyl CoA n C182CoA → 9 Acetyl-CoA + 6 Hydrogen peroxide + 8 H+ + 8 NADH | peroxisome/glyoxysome | - | - | -
3 hydroxyacyl CoA dehydrogenase  3 oxodecanoyl CoA   peroxisomal | 3-Oxodecanoyl-CoA + H+ + NADH ⇌ (S)-3-Hydroxydecanoyl-CoA + NAD+ | peroxisome/glyoxysome | 1.1.1.35, 1.1.1.211 | FOX2 | -
3 hydroxyacyl CoA dehydrogenase  3 oxodecanoyl CoA   peroxisomal | 3-Oxododecanoyl-CoA + H+ + NADH ⇌ (S)-3-Hydroxydodecanoyl-CoA + NAD+ | peroxisome/glyoxysome | 1.1.1.35, 1.1.1.211 | FOX2 | -
3 Hydroxyacyl CoA dehydrogenase  3 oxotetradecanoyl CoA   peroxisomal | 3-Oxotetradecanoyl-CoA + H+ + NADH ⇌ (S)-3-Hydroxytetradecanoyl-CoA + NAD+ | peroxisome/glyoxysome | 1.1.1.35, 1.1.1.211 | FOX2 | -
3 hydroxyacyl CoA dehydrogenase  3 oxohexadecanoyl CoA   peroxisomal | 3-Oxohexadecanoyl-CoA + H+ + NADH ⇌ (S)-3-Hydroxyhexadecanoyl-CoA + NAD+ | peroxisome/glyoxysome | 1.1.1.35, 1.1.1.211 | FOX2 | -
3 hydroxyacyl CoA dehydrogenase  3 oxooctadecanoyl CoA   peroxisomal | 3-Oxooctadecanoyl-CoA + H+ + NADH ⇌ (S)-3-Hydroxyoctadecanoyl-CoA + NAD+ | peroxisome/glyoxysome | 1.1.1.35 | FOX2 | -

Genes: POX1, POT1, FOX2

Subsystem: Fatty Acid Degradation